Panx1 (MGI:MGI:1860055)
GO-CAM causal activity model. Organism: Mus musculus.

Annotated activities:
- Panx1 has actin binding; input Actb [PMID 20086016]
- Panx1 has actin filament binding [PMID 20086016]
- Panx1 acts causally upstream of or within response to ATP (occurs in peritoneal macrophage) [PMID 18490713]
- Panx1 acts causally upstream of or within positive regulation of cytokine production [PMID 18490713]
- Panx1 acts causally upstream of or within positive regulation of interleukin-1 alpha production [PMID 18490713]
- Panx1 acts causally upstream of or within positive regulation of interleukin-1 beta production [PMID 18490713]
- Panx1 acts causally upstream of or within response to ischemia [PMID 22147915]
Other statements:
- Panx1 (located in plasma membrane) [PMID 20086016]